Lctl (MGI:MGI:2183549)
GO-CAM causal activity model. Organism: Mus musculus.

Other statements:
- Lctl (located in endoplasmic reticulum) [PMID 12084582]